CDKN2A
Organism: Homo sapiens
Identifier: P42771
Protein name: Cyclin-dependent kinase inhibitor 2A

Regulation collected from pathway and interaction resources:
1. MDM2 (E3 ubiquitin-protein ligase Mdm2) inhibits CDKN2A [BioGRID, HINT, HPRD, IntAct, KEGG, Lit-BM-17, SPIKE, Wang; PMID 10801444, 10822382, 10871849, 12630860, 18418067, 21133853, 9529248, 11223036, 12085228, 12582152, 15355988, 16173922, 17909018, 18583933, 19049976, 19166854, 20713054, 9529249, 9724636, 12740913, 12167711, 14612427, 16107876, 17116689, 17426254, 18467333, 18541670, 18813780, 20395212, 22120712, 24769896, 25809483, 9653180]
2. CDK4 (Cyclin-dependent kinase 4) acts on CDKN2A [BioGRID, HINT, HPRD, IntAct, KEGG, Lit-BM-17, MPPI, PhosphoPoint, SPIKE, Wang; PMID 10719365, 12529334, 10022865, 10491434, 10580009, 11556834, 11900540, 15065884, 17353931, 17517622, 17881001, 17909018, 17955473, 24855949, 26496610, 32707033, 33961781, 35271311, 8259215, 9228064, 9529249, 15232106, 10585280, 23455922, 23602568, 26186194, 28042499, 17145710]
3. CDK6 (Cyclin-dependent kinase 6) acts on CDKN2A [BioGRID, DIP, HINT, HPRD, IntAct, Lit-BM-17, PhosphoPoint, SPIKE, Wang; PMID 11739795, 9751050, 10022865, 10491434, 11556834, 17881001, 17909018, 17955473, 24855949, 32707033, 33961781, 35271311, 9380698, 15232106, 23602568, 26186194, 16713569]
4. MYC (Myc proto-oncogene protein) inhibits (majority of sources) or activates CDKN2A [ACSN, Cui2007, HINT, HPRD, KEGG, SPIKE, Wang; PMID 10373560, 10504341, 11283613, 12738781, 15095404, 17558397, 17873522, 17936558, 19815509, 19901969, 20551172, 21406394, 9308237, 9312026, 16410719, 15361884, 12209154]
5. NPM1 (Nucleophosmin) inhibits (majority of sources) or activates CDKN2A [ACSN, HINT, InnateDB, SIGNOR, SPIKE; PMID 20208519, 15989956, 16679321, 16957780, 23851489, 25600590, 29283500, 19901969, 16199867, 15289458, 16915296]
6. BMI1 (Polycomb complex protein BMI-1) inhibits (majority of sources) or activates CDKN2A [ACSN, SPIKE, Wang; PMID 11283613, 15640618, 17936558, 20818389, 21383063, 21678481, 21685941, 22796940, 9308237, 19404261]
7. E2F1 (Transcription factor E2F1) activates (majority of sources) or inhibits CDKN2A [ACSN, BioGRID, Cui2007, DIP, HINT, HPRD, SPIKE, Wang; PMID 11034215, 12446760, 15175242, 16135794, 11314038, 12082609, 34591642, 11883935, 18319725]
8. SERTAD1 (SERTA domain-containing protein 1) inhibits CDKN2A [ACSN, HINT, HPRD, Lit-BM-17; PMID 11960696, 8001816, 8078588, 8259215, 8741839, 10580009, 15065884]
9. ZBTB17 (Zinc finger and BTB domain-containing protein 17) acts on CDKN2A [ACSN, InnateDB, Lit-BM-17; PMID 11283613, 15095404, 17936558, 19815509, 19901969, 9308237, 9312026]
10. TP53 (Cellular tumor antigen p53) activates or inhibits CDKN2A [Cui2007, DIP, HINT, InnateDB, IntAct, KEGG, Wang; PMID 12640129, 9724636, 10706102, 22653443, 12740913]
11. ATR (Serine/threonine-protein kinase ATR) acts on CDKN2A [PhosphoSite, iPTMnet, phosphoELM; PMID 12529334, 20152798, 21270107, 28120917]
12. E2F3 (Transcription factor E2F3) activates (majority of sources) or inhibits CDKN2A [ACSN, SPIKE, Wang; PMID 15175242, 15177020, 11883935, 18319725]
13. PSMC3 (26S proteasome regulatory subunit 6A) activates CDKN2A [HPRD, Lit-BM-17, SPIKE; PMID 14665636, 17334400, 18805416, 16713569]
14. TWIST1 (Twist-related protein 1) inhibits CDKN2A [ACSN, Cui2007, SPIKE, Wang; PMID 15640618, 20818389, 22796940, 17690110]
15. IKBKB (Inhibitor of nuclear factor kappa-B kinase subunit beta) inhibits CDKN2A [PhosphoSite, REACH, SIGNOR, Sparser, iPTMnet, phosphoELM; PMID 20152798, 21619050, 29292732]
16. PRKCA (Protein kinase C alpha type) acts on CDKN2A [PhosphoSite, iPTMnet; PMID 23308265, 25723571, 29728595]
17. CDC7 (Cell division cycle 7-related protein kinase) acts on CDKN2A [HPRD, Lit-BM-17, PhosphoPoint, SPIKE; PMID 15232106, 17145710]
18. E2F2 (Transcription factor E2F2) activates CDKN2A [ACSN, SPIKE; PMID 11883935, 18319725]
19. E2F4 (Transcription factor E2F4) activates CDKN2A [ACSN, SPIKE; PMID 12766778, 18319725]
20. PSME3 (Proteasome activator complex subunit 3) inhibits CDKN2A [BioGRID, SPIKE; PMID 31565481, 18805416]
21. TRIP12 (E3 ubiquitin-protein ligase TRIP12) inhibits CDKN2A [ACSN, DIP, HINT, IntAct, SIGNOR; PMID 20208519, 23034180]
22. DAPK1 (Death-associated protein kinase 1) activates CDKN2A [SPIKE, Wang; PMID 11146619]
23. ETS2 (Protein C-ets-2) activates CDKN2A [SPIKE; PMID 11234019]
24. EZH2 (Histone-lysine N-methyltransferase EZH2) inhibits CDKN2A [SPIKE; PMID 20574448]
25. MAPK10 (Mitogen-activated protein kinase 10) acts on CDKN2A [InnateDB, Lit-BM-17, PhosphoPoint; PMID 16007099]
26. MAPK8 (Mitogen-activated protein kinase 8) acts on CDKN2A [InnateDB, Lit-BM-17, PhosphoPoint; PMID 16007099]
27. MKRN1 (E3 ubiquitin-protein ligase makorin-1) inhibits CDKN2A [SIGNOR; PMID 23104211]
28. Signalling regulators without a cited paper, each activates CDKN2A: ABL1, CYTH3, ETV4 [Cui2007, Wang]; CDC25A, MAPK14, RRAS2 [KEGG]; CTCF, FOSL1, GIT1, JUN, JUNB, JUND, SMAD3 [Wang]
29. Signalling regulators without a cited paper, each inhibits CDKN2A: ASAP1, TBX2 [Cui2007, Wang]; CTNNB1, LEF1, RB1, TFDP1, TFDP2, TOPBP1, TP63, ZBTB7A [Wang]
30. E2F1 (Transcription factor E2F1) induces transcription of CDKN2A [ExTRI, NTNU.Curated, PAZAR, Pavlidis2021, ReMap, RegNetwork, TFactS, TRED, TRRUST, DoRothEA confidence A; PMID 10594030, 10914734, 11062467, 11314038, 11526499, 11705881, 11870517, 12695664, 12766778, 15175242, 15716352, 16211008, 17912037, 19115249, 19641316, 20580656, 20664976, 21765927, 22621932]
31. MYC (Myc proto-oncogene protein) activates (majority of sources) or inhibits CDKN2A [ExTRI, GEREDB, SIGNOR, TFactS, DoRothEA confidence D; PMID 10914736, 11062467, 11360201, 11507042, 11593429, 12835716, 15199070, 15361884, 16537449, 18762810, 19786833, 20023701, 20551174, 23277542, 23342141, 23722468, 24177224, 9212167]
32. ID1 (DNA-binding protein inhibitor ID-1) represses transcription of CDKN2A [ExTRI, GEREDB, NTNU.Curated, TFactS; PMID 11234019, 11427735, 11507043, 15064751, 15138269, 17565736, 17639499, 18240291, 19567783, 20484992, 21933340, 22025288, 22714536, 24177224]
33. DNMT1 (DNA (cytosine-5)-methyltransferase 1) activates (majority of sources) or inhibits CDKN2A [ExTRI, GEREDB, NTNU.Curated, TRRUST, DoRothEA confidence D; PMID 17490527, 17575144, 17934516, 18038118, 20620135, 21572997, 21868513, 22355787, 22461910, 23249948, 23554223, 24025864]
34. TBX3 (T-box transcription factor TBX3) represses transcription of CDKN2A [ExTRI, GEREDB, NTNU.Curated, SIGNOR, TRRUST, DoRothEA confidence D; PMID 11748239, 15300007, 15781639, 17265068, 17630961, 18025091, 18245468, 18356246, 20624445, 22039763, 25211658]
35. TBX2 (T-box transcription factor TBX2) represses transcription of CDKN2A [DoRothEA-A, ExTRI, GEREDB, GOA, NTNU.Curated, SIGNOR, TFactS, TRRUST, DoRothEA confidence A; PMID 11062467, 15300007, 15781639, 16730707, 17630961, 18762810, 19216023, 20348948, 20624445, 25211658]
36. SP1 (Transcription factor Sp1) induces transcription of CDKN2A [DoRothEA-A, ExTRI, HTRI, HTRIdb, TRRUST, DoRothEA confidence A; PMID 10649433, 12134028, 15067344, 16239970, 17225865, 17370299, 19115249, 21830402, 22025288]
37. FOSB+JUN complex induces transcription of CDKN2A [DoRothEA-A, ExTRI, GEREDB, HTRI, NTNU.Curated, TRRUST; PMID 10856241, 15688012, 16966326, 17370299, 19340300, 21555589, 8622894]
38. FOSB+JUNB complex induces transcription of CDKN2A [DoRothEA-A, ExTRI, GEREDB, HTRI, NTNU.Curated, TRRUST; PMID 10856241, 15688012, 16966326, 17370299, 19340300, 21555589, 8622894]
39. FOSB+JUND complex induces transcription of CDKN2A [DoRothEA-A, ExTRI, GEREDB, HTRI, NTNU.Curated, TRRUST; PMID 10856241, 15688012, 16966326, 17370299, 19340300, 21555589, 8622894]
40. FOSL1+JUN complex induces transcription of CDKN2A [DoRothEA-A, ExTRI, GEREDB, HTRI, NTNU.Curated, TRRUST; PMID 10856241, 15688012, 16966326, 17370299, 19340300, 21555589, 8622894]
41. FOSL1+JUNB complex induces transcription of CDKN2A [DoRothEA-A, ExTRI, GEREDB, HTRI, NTNU.Curated, TRRUST; PMID 10856241, 15688012, 16966326, 17370299, 19340300, 21555589, 8622894]
42. FOSL1+JUND complex induces transcription of CDKN2A [DoRothEA-A, ExTRI, GEREDB, HTRI, NTNU.Curated, TRRUST; PMID 10856241, 15688012, 16966326, 17370299, 19340300, 21555589, 8622894]
43. FOSL2+JUN complex induces transcription of CDKN2A [DoRothEA-A, ExTRI, GEREDB, HTRI, NTNU.Curated, TRRUST; PMID 10856241, 15688012, 16966326, 17370299, 19340300, 21555589, 8622894]
44. FOSL2+JUNB complex induces transcription of CDKN2A [DoRothEA-A, ExTRI, GEREDB, HTRI, NTNU.Curated, TRRUST; PMID 10856241, 15688012, 16966326, 17370299, 19340300, 21555589, 8622894]
45. FOSL2+JUND complex induces transcription of CDKN2A [DoRothEA-A, ExTRI, GEREDB, HTRI, NTNU.Curated, TRRUST; PMID 10856241, 15688012, 16966326, 17370299, 19340300, 21555589, 8622894]
46. FOS+JUN complex induces transcription of CDKN2A [DoRothEA-A, ExTRI, GEREDB, HTRI, NTNU.Curated, TRRUST; PMID 10856241, 15688012, 16966326, 17370299, 19340300, 21555589, 8622894]
47. FOS+JUNB complex induces transcription of CDKN2A [DoRothEA-A, ExTRI, GEREDB, HTRI, NTNU.Curated, TRRUST; PMID 10856241, 15688012, 16966326, 17370299, 19340300, 21555589, 8622894]
48. FOS+JUND complex induces transcription of CDKN2A [DoRothEA-A, ExTRI, GEREDB, HTRI, NTNU.Curated, TRRUST; PMID 10856241, 15688012, 16966326, 17370299, 19340300, 21555589, 8622894]
49. JUN complex induces transcription of CDKN2A [DoRothEA-A, ExTRI, GEREDB, HTRI, NTNU.Curated, TRRUST; PMID 10856241, 15688012, 16966326, 17370299, 19340300, 21555589, 8622894]
50. JUNB complex induces transcription of CDKN2A [DoRothEA-A, ExTRI, GEREDB, HTRI, NTNU.Curated, TRRUST; PMID 10856241, 15688012, 16966326, 17370299, 19340300, 21555589, 8622894]
51. JUNB+JUND complex induces transcription of CDKN2A [DoRothEA-A, ExTRI, GEREDB, HTRI, NTNU.Curated, TRRUST; PMID 10856241, 15688012, 16966326, 17370299, 19340300, 21555589, 8622894]
52. JUND complex induces transcription of CDKN2A [DoRothEA-A, ExTRI, GEREDB, HTRI, NTNU.Curated, TRRUST; PMID 10856241, 15688012, 16966326, 17370299, 19340300, 21555589, 8622894]
53. JUN+JUNB complex induces transcription of CDKN2A [DoRothEA-A, ExTRI, GEREDB, HTRI, NTNU.Curated, TRRUST; PMID 10856241, 15688012, 16966326, 17370299, 19340300, 21555589, 8622894]
54. JUN+JUND complex induces transcription of CDKN2A [DoRothEA-A, ExTRI, GEREDB, HTRI, NTNU.Curated, TRRUST; PMID 10856241, 15688012, 16966326, 17370299, 19340300, 21555589, 8622894]
55. DMTF1 (Cyclin-D-binding Myb-like transcription factor 1) induces transcription of CDKN2A [ExTRI, NTNU.Curated; PMID 10097151, 15601844, 17546045, 21062982, 21892281, 22039255]
56. RUNX1 (Runt-related transcription factor 1) induces transcription of CDKN2A [ExTRI, Pavlidis2021, SIGNOR; PMID 10851069, 12091906, 12732181, 18276842, 21757616, 23673926]
57. TP63 (Tumor protein 63) represses transcription of CDKN2A [ExTRI, HTRI, HTRIdb, NTNU.Curated, DoRothEA confidence D; PMID 19340300, 19554267, 19672307, 21093383, 8995628, 9151818]
58. ZBTB7A (Zinc finger and BTB domain-containing protein 7A) represses transcription of CDKN2A [ExTRI, GEREDB, NTNU.Curated, SIGNOR, TRRUST, DoRothEA confidence D; PMID 15662416, 17189472, 18596985, 19244234, 24382891]
59. DNMT3A (DNA (cytosine-5)-methyltransferase 3A) represses transcription of CDKN2A [ExTRI, SIGNOR, TRRUST; PMID 17490527, 19786833, 20620135, 26350239]
60. E2F3 (Transcription factor E2F3) induces transcription of CDKN2A [DoRothEA-A, ExTRI, HOCOMOCO, HTRI, HTRIdb, TFactS, DoRothEA confidence A; PMID 11883935, 15175242, 18663357, 19340300]
61. ETS1 (Protein C-ets-1) induces transcription of CDKN2A [ExTRI, KEGG, NTNU.Curated, TRRUST, DoRothEA confidence A; PMID 11234019, 17370299, 19240179, 22714536]
62. EZH2 (Histone-lysine N-methyltransferase EZH2) represses transcription of CDKN2A [ExTRI, TRRUST; PMID 19954516, 21572997, 23289480, 23826727]
63. JUNB (Transcription factor JunB) induces transcription of CDKN2A [DoRothEA-A, ExTRI, GEREDB, HTRI, HTRIdb, NTNU.Curated, TRRUST, DoRothEA confidence A; PMID 10856241, 16966326, 17370299, 19340300]
64. CTCF (Transcriptional repressor CTCF) represses transcription of CDKN2A [DoRothEA-A, ExTRI, GEREDB, HTRI, HTRIdb, PAZAR, DoRothEA confidence A; PMID 12524457, 19340300, 22025288]
65. ETS2 (Protein C-ets-2) induces transcription of CDKN2A [DoRothEA-A, ExTRI, HTRI, HTRIdb, NTNU.Curated, TRRUST, DoRothEA confidence A; PMID 11234019, 17370299, 19340300]
66. MITF (Microphthalmia-associated transcription factor) represses transcription of CDKN2A [ExTRI, PAZAR, TFactS, DoRothEA confidence A; PMID 15623583, 19067971, 1999537]
67. PAX6 (Paired box protein Pax-6) induces transcription of CDKN2A [ExTRI, Pavlidis2021; PMID 11584062, 17157287, 20053773]
68. FOXA1 (Hepatocyte nuclear factor 3-alpha) induces transcription of CDKN2A [ExTRI, HTRI, HTRIdb, NTNU.Curated, DoRothEA confidence D; PMID 19340300, 23443045]
69. FOXM1 (Forkhead box protein M1) represses transcription of CDKN2A [ExTRI, NTNU.Curated, TRRUST, DoRothEA confidence D; PMID 16314512, 22461910]
70. MEOX2 (Homeobox protein MOX-2) induces transcription of CDKN2A [ExTRI, HTRI, HTRIdb, DoRothEA confidence D; PMID 19340300, 22206000]
71. PBX1 (Pre-B-cell leukemia transcription factor 1) induces transcription of CDKN2A [ExTRI, NTNU.Curated, SIGNOR; PMID 15611658, 21746878]
72. PPARA (Peroxisome proliferator-activated receptor alpha) induces transcription of CDKN2A [ExTRI, NTNU.Curated; PMID 16239970, 18818403]
73. SMARCA1 (SWI/SNF-related matrix-associated actin-dependent regulator of chromatin subfamily A member 1) induces transcription of CDKN2A [ExTRI, TRRUST; PMID 14604992, 17026941]
74. SP3 (Transcription factor Sp3) induces transcription of CDKN2A [DoRothEA-A, ExTRI, HTRI, HTRIdb, TRRUST, DoRothEA confidence A; PMID 10649433, 17370299]
75. SPDEF (SAM pointed domain-containing Ets transcription factor) induces transcription of CDKN2A [ExTRI, HTRI, HTRIdb, DoRothEA confidence D; PMID 19340300, 20139077]
76. TCF3 (Transcription factor E2-alpha) induces transcription of CDKN2A [ExTRI, HTRI, HTRIdb, NTNU.Curated, DoRothEA confidence D; PMID 15138269, 20194619]
77. TWIST1 (Twist-related protein 1) represses transcription of CDKN2A [ExTRI, GEREDB, NTNU.Curated, TFe, DoRothEA confidence A; PMID 20818389, 22290439]
78. YY1 (Transcriptional repressor protein YY1) represses transcription of CDKN2A [ExTRI, GEREDB, NTNU.Curated; PMID 18558095, 22025288]
79. ZNF148 (Zinc finger protein 148) represses transcription of CDKN2A [ExTRI, NTNU.Curated, TRRUST, DoRothEA confidence D; PMID 19583777, 20230874]
80. AEBP2+EED+EZH2+RBBP4+SUZ12 complex represses transcription of CDKN2A [SIGNOR; PMID 22469984]
81. AFF4 (AF4/FMR2 family member 4) regulates transcription of CDKN2A [HTRIdb; PMID 19340300]
82. ASXL1 (Polycomb group protein ASXL1) induces transcription of CDKN2A [SIGNOR; PMID 29967380]
83. ATF2 (Cyclic AMP-dependent transcription factor ATF-2) induces transcription of CDKN2A [ExTRI, IntAct, NTNU.Curated, DoRothEA confidence D; PMID 18802055]
84. BCL11A (BCL11 transcription factor A) induces transcription of CDKN2A [HTRI, HTRIdb, DoRothEA confidence D; PMID 19340300]
85. BMI1 (Polycomb complex protein BMI-1) represses transcription of CDKN2A [SIGNOR; PMID 24392140]
86. CDX2 (Homeobox protein CDX-2) represses transcription of CDKN2A [ExTRI, NTNU.Curated; PMID 17468517]
87. CREB1 (Cyclic AMP-responsive element-binding protein 1) induces transcription of CDKN2A [HTRI, HTRIdb, DoRothEA confidence D; PMID 19340300]
88. CREB3 (Cyclic AMP-responsive element-binding protein 3) induces transcription of CDKN2A [HTRI, HTRIdb, DoRothEA confidence D; PMID 19340300]
89. CTBP1 (C-terminal-binding protein 1) represses transcription of CDKN2A [SIGNOR; PMID 23303449]
90. DBP (D site-binding protein) induces transcription of CDKN2A [HTRI, HTRIdb, DoRothEA confidence D; PMID 19340300]
91. DDB1 (DNA damage-binding protein 1) regulates transcription of CDKN2A [TRRUST; PMID 19208841]
92. DMRTA1 (Doublesex- and mab-3-related transcription factor A1) induces transcription of CDKN2A [HTRI, HTRIdb, DoRothEA confidence D; PMID 19340300]
93. E2F2 (Transcription factor E2F2) induces transcription of CDKN2A [ExTRI, NTNU.Curated, TFactS, DoRothEA confidence D; PMID 11883935]
94. EAPP (E2F-associated phosphoprotein) represses transcription of CDKN2A [TRRUST; PMID 15716352]
95. EGR2 (E3 SUMO-protein ligase EGR2) induces transcription of CDKN2A [HTRI, HTRIdb, DoRothEA confidence D; PMID 19340300]
96. ERG (Transcriptional regulator ERG) induces transcription of CDKN2A [HTRI, HTRIdb, DoRothEA confidence D; PMID 19340300]
97. ETV1 (ETS translocation variant 1) induces transcription of CDKN2A [HTRI, HTRIdb, DoRothEA confidence D; PMID 19340300]
98. FLI1 (Friend leukemia integration 1 transcription factor) induces transcription of CDKN2A [HTRI, HTRIdb, DoRothEA confidence D; PMID 19340300]
99. FOSL1 (Fos-related antigen 1) induces transcription of CDKN2A [ExTRI, NTNU.Curated, TFe, DoRothEA confidence A; PMID 15688012]
100. FOXO1 (Forkhead box protein O1) induces transcription of CDKN2A [ExTRI, NTNU.Curated; PMID 23574718]
101. GATA3 (Trans-acting T-cell-specific transcription factor GATA-3) induces transcription of CDKN2A [HTRI, HTRIdb, DoRothEA confidence D; PMID 19340300]
102. HDAC1 (Histone deacetylase 1) represses transcription of CDKN2A [TRRUST; PMID 23455154]
103. HDAC3 (Histone deacetylase 3) represses transcription of CDKN2A [TRRUST; PMID 18558095]
104. HDAC4 (Histone deacetylase 4) represses transcription of CDKN2A [TRRUST; PMID 18558095]
105. HDAC9 (Histone deacetylase 9) induces transcription of CDKN2A [TRRUST; PMID 19122829]
106. HOXA13 (Homeobox protein Hox-A13) induces transcription of CDKN2A [HTRI, HTRIdb, DoRothEA confidence D; PMID 19340300]
107. HOXD8 (Homeobox protein Hox-D8) induces transcription of CDKN2A [HTRI, HTRIdb, DoRothEA confidence D; PMID 19340300]
108. ID2 (DNA-binding protein inhibitor ID-2) induces transcription of CDKN2A [TFactS; PMID 17639499]
109. ID3 (DNA-binding protein inhibitor ID-3) induces transcription of CDKN2A [TFactS; PMID 17639499]
110. IRF6 (Interferon regulatory factor 6) induces transcription of CDKN2A [HTRI, HTRIdb, DoRothEA confidence D; PMID 19340300]
111. JDP2 (Jun dimerization protein 2) induces transcription of CDKN2A [ExTRI, GEREDB, NTNU.Curated; PMID 19233846]
112. JUN (Transcription factor Jun) induces transcription of CDKN2A [ExTRI, NTNU.Curated; PMID 21555589]
113. LEF1 (Lymphoid enhancer-binding factor 1) induces transcription of CDKN2A [HTRI, HTRIdb, DoRothEA confidence D; PMID 19340300]
114. LHX2 (LIM/homeobox protein Lhx2) induces transcription of CDKN2A [HTRI, HTRIdb, DoRothEA confidence D; PMID 19340300]
115. MAFB (Transcription factor MafB) induces transcription of CDKN2A [HTRI, HTRIdb, DoRothEA confidence D; PMID 19340300]
116. MEIS2 (Homeobox protein Meis2) induces transcription of CDKN2A [NTNU.Curated, SIGNOR; PMID 21746878]
117. MTA1 (Metastasis-associated protein MTA1) induces transcription of CDKN2A [ExTRI, TRRUST; PMID 21555589]
118. MTF2 (Metal-response element-binding transcription factor 2) induces transcription of CDKN2A [ExTRI, NTNU.Curated; PMID 21059868]
119. NEUROD2 (Neurogenic differentiation factor 2) induces transcription of CDKN2A [HTRI, HTRIdb, DoRothEA confidence D; PMID 19340300]
120. NFAT5 (Nuclear factor of activated T-cells 5) induces transcription of CDKN2A [HTRI, HTRIdb, DoRothEA confidence D; PMID 19340300]
121. NFKB1 complex represses transcription of CDKN2A [ExTRI, NTNU.Curated; PMID 17546045]
122. NFKB1+NFKB2 complex represses transcription of CDKN2A [ExTRI, NTNU.Curated; PMID 17546045]
123. NFKB1+REL complex represses transcription of CDKN2A [ExTRI, NTNU.Curated; PMID 17546045]
124. NFKB1+RELA complex represses transcription of CDKN2A [ExTRI, NTNU.Curated; PMID 17546045]
125. NFKB1+RELB complex represses transcription of CDKN2A [ExTRI, NTNU.Curated; PMID 17546045]
126. NFKB2 complex represses transcription of CDKN2A [ExTRI, NTNU.Curated; PMID 17546045]
127. NFKB2+REL complex represses transcription of CDKN2A [ExTRI, NTNU.Curated; PMID 17546045]
128. NFKB2+RELA complex represses transcription of CDKN2A [ExTRI, NTNU.Curated; PMID 17546045]
129. NFKB2+RELB complex represses transcription of CDKN2A [ExTRI, NTNU.Curated; PMID 17546045]
130. NFYA (Nuclear transcription factor Y subunit alpha) induces transcription of CDKN2A [HTRI, HTRIdb, DoRothEA confidence D; PMID 19340300]
131. NR3C1 (Glucocorticoid receptor) represses transcription of CDKN2A [ExTRI, NTNU.Curated; PMID 21390332]
132. NSD2 (Histone-lysine N-methyltransferase NSD2) induces transcription of CDKN2A [HTRI, HTRIdb; PMID 19340300]
133. PATZ1 (POZ-, AT hook-, and zinc finger-containing protein 1) induces transcription of CDKN2A [HTRI, HTRIdb, DoRothEA confidence D; PMID 19340300]
134. PLAGL1 (Zinc finger protein PLAGL1) induces transcription of CDKN2A [HTRI, HTRIdb, DoRothEA confidence D; PMID 19340300]
135. POU1F1 (Pituitary-specific positive transcription factor 1) induces transcription of CDKN2A [ExTRI, NTNU.Curated; PMID 22020338]
136. POU2F1 (POU domain, class 2, transcription factor 1) induces transcription of CDKN2A [HTRI, HTRIdb, DoRothEA confidence D; PMID 19340300]
137. POU5F1 (POU domain, class 5, transcription factor 1) represses transcription of CDKN2A [ExTRI, NTNU.Curated; PMID 23554223]
138. POU6F2 (POU domain, class 6, transcription factor 2) induces transcription of CDKN2A [HTRI, HTRIdb, DoRothEA confidence D; PMID 19340300]
139. PPARG (Peroxisome proliferator-activated receptor gamma) induces transcription of CDKN2A [ExTRI, GEREDB, NTNU.Curated; PMID 18544633]
140. PRDM10 (PR domain zinc finger protein 10) induces transcription of CDKN2A [HTRI, HTRIdb, DoRothEA confidence D; PMID 19340300]
141. PROX1 (Prospero homeobox protein 1) represses transcription of CDKN2A [ExTRI, GEREDB, NTNU.Curated; PMID 18571787]
142. RB1CC1 (RB1-inducible coiled-coil protein 1) regulates transcription of CDKN2A [TRRUST; PMID 21637919]
143. REL complex represses transcription of CDKN2A [ExTRI, NTNU.Curated; PMID 17546045]
144. RELA complex represses transcription of CDKN2A [ExTRI, NTNU.Curated; PMID 17546045]
145. RELA (Transcription factor p65) represses transcription of CDKN2A [ExTRI, NTNU.Curated; PMID 17546045]
146. RELA+RELB complex represses transcription of CDKN2A [ExTRI, NTNU.Curated; PMID 17546045]
147. RELB complex represses transcription of CDKN2A [ExTRI, NTNU.Curated; PMID 17546045]
148. REL+RELA complex represses transcription of CDKN2A [ExTRI, NTNU.Curated; PMID 17546045]
149. REL+RELB complex represses transcription of CDKN2A [ExTRI, NTNU.Curated; PMID 17546045]
150. SETBP1 (SET-binding protein) induces transcription of CDKN2A [HTRI, HTRIdb, DoRothEA confidence D; PMID 19340300]
151. SMARCA4 (SWI/SNF-related matrix-associated actin-dependent regulator of chromatin subfamily A member 4) induces transcription of CDKN2A [TRRUST; PMID 14604992]
152. SMARCB1 (SWI/SNF-related matrix-associated actin-dependent regulator of chromatin subfamily B member 1) induces transcription of CDKN2A [TRRUST; PMID 14604992]
153. SP2 (Transcription factor Sp2) induces transcription of CDKN2A [HTRI, HTRIdb, DoRothEA confidence D; PMID 19340300]
154. SPI1 (Transcription factor PU.1) induces transcription of CDKN2A [ExTRI, TFe, DoRothEA confidence A; PMID 16331260]
155. STAT6 (Signal transducer and activator of transcription 6) induces transcription of CDKN2A [HTRI, HTRIdb, DoRothEA confidence D; PMID 19340300]
156. TBX5 (T-box transcription factor TBX5) induces transcription of CDKN2A [JASPAR, SIGNOR, TRRUST, DoRothEA confidence A; PMID 20802524]
157. TCF7L2 (Transcription factor 7-like 2) induces transcription of CDKN2A [NTNU.Curated; PMID 17468517]
158. TFCP2 (Alpha-globin transcription factor CP2) induces transcription of CDKN2A [HTRI, HTRIdb, DoRothEA confidence D; PMID 19340300]
159. THAP7 (THAP domain-containing protein 7) induces transcription of CDKN2A [HTRI, HTRIdb, DoRothEA confidence D; PMID 19340300]
160. TRERF1 (Transcriptional-regulating factor 1) induces transcription of CDKN2A [HTRI, HTRIdb, DoRothEA confidence D; PMID 19340300]
161. VENTX (Homeobox protein VENTX) induces transcription of CDKN2A [ExTRI, GOA, NTNU.Curated; PMID 21325273]
162. YBX1 (Y-box-binding protein 1) represses transcription of CDKN2A [ExTRI, NTNU.Curated; PMID 24165022]
163. ZBTB16 (Zinc finger and BTB domain-containing protein 16) induces transcription of CDKN2A [ExTRI, NTNU.Curated; PMID 24821727]
164. ZBTB33 (Transcriptional regulator Kaiso) induces transcription of CDKN2A [HTRI, HTRIdb, DoRothEA confidence D; PMID 19340300]
165. ZBTB44 (Zinc finger and BTB domain-containing protein 44) induces transcription of CDKN2A [HTRI, HTRIdb, DoRothEA confidence D; PMID 19340300]
166. ZBTB48 (Zinc finger and BTB domain-containing protein 48) induces transcription of CDKN2A [ExTRI, NTNU.Curated; PMID 24382891]
167. ZEB1 (Zinc finger E-box-binding homeobox 1) represses transcription of CDKN2A [NTNU.Curated; PMID 20424117]
168. ZFP64 (Zinc finger protein 64) induces transcription of CDKN2A [HTRI, HTRIdb, DoRothEA confidence D; PMID 19340300]
169. ZIC2 (Zinc finger protein ZIC 2) induces transcription of CDKN2A [HTRI, HTRIdb, DoRothEA confidence D; PMID 19340300]
170. ZNF134 (Zinc finger protein 134) induces transcription of CDKN2A [HTRI, HTRIdb, DoRothEA confidence D; PMID 19340300]
171. ZNF135 (Zinc finger protein 135) induces transcription of CDKN2A [HTRI, HTRIdb, DoRothEA confidence D; PMID 19340300]
172. ZNF16 (Zinc finger protein 16) induces transcription of CDKN2A [HTRI, HTRIdb, DoRothEA confidence D; PMID 19340300]
173. ZNF184 (Zinc finger protein 184) induces transcription of CDKN2A [HTRI, HTRIdb, DoRothEA confidence D; PMID 19340300]
174. ZNF189 (Zinc finger protein 189) induces transcription of CDKN2A [HTRI, HTRIdb, DoRothEA confidence D; PMID 19340300]
175. ZNF274 (Neurotrophin receptor-interacting factor homolog) induces transcription of CDKN2A [HTRI, HTRIdb, DoRothEA confidence D; PMID 19340300]
176. ZNF277 (Zinc finger protein 277) induces transcription of CDKN2A [ExTRI, NTNU.Curated; PMID 20808772]
177. ZNF304 (Zinc finger protein 304) represses transcription of CDKN2A [SIGNOR; PMID 24623306]
178. ZNF384 (Zinc finger protein 384) induces transcription of CDKN2A [HTRI, HTRIdb, DoRothEA confidence D; PMID 19340300]
179. ZNF398 (Zinc finger protein 398) induces transcription of CDKN2A [HTRI, HTRIdb, DoRothEA confidence D; PMID 19340300]
180. ZNF417 (Zinc finger protein 417) induces transcription of CDKN2A [HTRI, HTRIdb, DoRothEA confidence D; PMID 19340300]
181. ZNF419 (Zinc finger protein 419) induces transcription of CDKN2A [HTRI, HTRIdb, DoRothEA confidence D; PMID 19340300]
182. ZNF653 (Zinc finger protein 653) induces transcription of CDKN2A [HTRI, HTRIdb, DoRothEA confidence D; PMID 19340300]
183. ZNF671 (Zinc finger protein 671) induces transcription of CDKN2A [HTRI, HTRIdb, DoRothEA confidence D; PMID 19340300]
184. ZSCAN18 (Zinc finger and SCAN domain-containing protein 18) induces transcription of CDKN2A [HTRI, HTRIdb, DoRothEA confidence D; PMID 19340300]
185. ZSCAN9 (Zinc finger and SCAN domain-containing protein 9) induces transcription of CDKN2A [HTRI, HTRIdb; PMID 19340300]
186. ZXDA (Zinc finger X-linked protein ZXDA) induces transcription of CDKN2A [HTRI, HTRIdb, DoRothEA confidence D; PMID 19340300]
187. ZXDC (Zinc finger protein ZXDC) induces transcription of CDKN2A [HTRI, HTRIdb, DoRothEA confidence D; PMID 19340300]
188. hsa-miR-125b targets the mRNA of CDKN2A [miRTarBase, miRecords; PMID 20347935, 23585871]
189. hsa-let-7g targets the mRNA of CDKN2A [miRTarBase; PMID 20309945]
190. hsa-miR-10b* targets the mRNA of CDKN2A [miRDeathDB, ncRDeathDB; PMID 21471404]
191. hsa-miR-10b-5p targets the mRNA of CDKN2A [miRDeathDB, miRTarBase, ncRDeathDB; PMID 21471404]
192. hsa-miR-24-3p targets the mRNA of CDKN2A [miRTarBase, miRecords; PMID 18365017]
193. Small molecules without a cited paper, each acts on CDKN2A: 11707110, 16222096, 36314, 3902, 42611257, 44462760, 44631912, 46220502, 5284616, 5330286, 5394, 60750, 6442177 [CancerDrugsDB]
194. Phosphorylation at Ser7 by ATR [PhosphoSite, phosphoELM]
195. Phosphorylation at Ser8 by IKBKB [PhosphoSite, REACH, SIGNOR, Sparser, phosphoELM; PMID 20152798, 21619050, 29292732]; ATR [PhosphoSite, phosphoELM]
196. Phosphorylation at Ser140 by ATR [PhosphoSite, phosphoELM]
197. Phosphorylation at Ser152 by ATR [PhosphoSite]
198. Binding partners, no direction known: CDC45 [HPRD, Lit-BM-17, SPIKE; PMID 15232106, 17145710]; CDC6 [HPRD, Lit-BM-17, SPIKE; PMID 15232106, 17145710]; CDKN2A [ACSN, HINT, HPRD; PMID 12446760, 16135794, 29283500, 8755727, 8910511]; CDKN2A [HINT, HPRD; PMID 29283500, 8755727, 8910511]; CDKN2AIP [BioGRID, DIP, HINT, HPRD, Lit-BM-17; PMID 12581788, 12154087, 17460193]; CRELD2 [InnateDB, Lit-BM-17; PMID 21988832]; DAXX [IntAct, SPIKE; PMID 18583933]; DEAF1 [InnateDB, Lit-BM-17; PMID 21988832]; E4F1 [HPRD, Lit-BM-17; PMID 12446718]; EGR1 [HPRD, SPIKE; PMID 19057511]; FOXM1 [SPIKE, Wang; PMID 15082532]; GMNN [HINT, HPRD, Lit-BM-17, SPIKE; PMID 27229929, 15232106, 17145710]; HIF1A [HINT, HPRD; PMID 11382768]; HNRNPU [InnateDB, Lit-BM-17; PMID 21988832]; HSP90AB1 [HINT, HPRD; PMID 16582619, 17955473]; MCM10 [HPRD, Lit-BM-17, SPIKE; PMID 15232106, 17145710]; MCM2 [HPRD, Lit-BM-17, SPIKE; PMID 15232106, 17145710]; MCM5 [HPRD, Lit-BM-17, SPIKE; PMID 15232106, 17145710]; ORC4 [HPRD, Lit-BM-17, SPIKE; PMID 15232106, 17145710]; PEX19 [HPRD, SPIKE; PMID 16582619, 11259404]; PPP1CB [Lit-BM-17, SPIKE; PMID 17274640, 17145710]; PPP1CC [Lit-BM-17, SPIKE; PMID 17274640, 17145710]; SLC4A1 [HPRD, IntAct, Lit-BM-17, SPIKE; PMID 15811326]; TDRD7 [InnateDB, Lit-BM-17; PMID 21988832]; UBA52 [DIP, HINT; PMID 20208519, 23851489]; UBC [BioGRID, DIP; PMID 28190767, 20208519, 23851489]; UBE2A [DIP, HPRD; PMID 12640129]; UBE2I [BioGRID, SPIKE; PMID 15876874, 16915296]; VHL [BioGRID, HINT, SPIKE; PMID 7604013, 17353931, 26211615, 17145710]; WRN [HPRD, SPIKE; PMID 15355988]
199. Binding partners, no direction known: ZNF420 [HINT, IntAct; PMID 20713054, 25691462]

Intercellular roles and location: adhesion, intracellular, transmembrane
SIGNOR pathways: Acute Myeloid Leukemia; Cell cycle: G1/S phase transition; Cell cycle: G2/M phase transition; Rhabdomyosarcoma